MNXR113018: zeaxanthin:oxygen 7',8'-oxidoreductase (bond-cleaving)

Reaction: all-trans-zeaxanthin + 2 O2 = 2 3beta-hydroxy-beta-cyclocitral + crocetin dialdehyde
Mass and charge balanced.
Compounds:
- all-trans-zeaxanthin (MNXM1364630; chebi:27547), C40H56O2, charge 0, SMILES CC1=C(/C=C/C(C)=C/C=C/C(C)=C/C=C/C=C(C)/C=C/C=C(C)/C=C/C2=C(C)C[C@@H](O)CC2(C)C)C(C)(C)C[C@H](O)C1
- O2 (MNXM735438; chebi:15379), O2, charge 0, SMILES O=O
- 3beta-hydroxy-beta-cyclocitral (MNXM4177; chebi:53167), C10H16O2, charge 0, SMILES CC1=C(C=O)C(C)(C)C[C@H](O)C1
- crocetin dialdehyde (MNXM4535; chebi:53166), C20H24O2, charge 0, SMILES C/C(C=O)=C\C=C\C(C)=C\C=C\C=C(C)\C=C\C=C(/C)C=O
EC numbers: 1.13.11.84 (crocetin dialdehyde synthase); 1.14.99.42 (Transferred entry: 1.13.11.84)

The same reaction in each source database:
- KEGG R09603 (zeaxanthin:oxygen 7',8'-oxidoreductase (bond-cleaving)): Zeaxanthin + 2 Oxygen <=> Crocetin dialdehyde + 2 (3S)-3-Hydroxycyclocitral
- MetaCyc RXN-8469: zeaxanthin + 2 dioxygen => 8',8-diapocarotene-8',8-dial + 2 3beta-hydroxy-beta-cyclocitral
- Rhea 26397: all-trans-zeaxanthin + 2 O2 = crocetin dialdehyde + 2 3beta-hydroxy-beta-cyclocitral
- ModelSEED rxn16445 (zeaxanthin:oxygen oxidoreductase (7,8-cleaving); CsZCD; R09603; zeaxanthin 7,8(7',8')-cleavage dioxygenase; zeaxanthin 7,8-dioxygenase): 2 O2 + Zeaxanthin = Crocetin dialdehyde + 2 (3S)-3-Hydroxycyclocitral
- ModelSEED rxn24943 (CsZCD; RXN-8469.d; zeaxanthin 7,8(7',8')-cleavage dioxygenase; zeaxanthin 7,8-dioxygenase; zeaxanthin:oxygen oxidoreductase (7,8-cleaving)): 2 O2 + Zeaxanthin = Crocetin dialdehyde + 2 (3S)-3-Hydroxycyclocitral
